Regulator: COLGALT1
Type: protein
Organism: Homo sapiens
Identifier: Q8NBJ5
Protein name: Procollagen galactosyltransferase 1

Targets:
COLGALT1 up-regulates the activity of COL1A1 by glycosylation. PMID 19075007
COLGALT1 up-regulates the activity of COL1A2 by glycosylation. PMID 19075007
COLGALT1 up-regulates the activity of COL3A1 by glycosylation. PMID 19075007
COLGALT1 up-regulates the activity of COL4A1 by glycosylation. PMID 19075007
COLGALT1 up-regulates the activity of ADIPOQ by palmitoylation. PMID 28428430